Transcription
Bacteria and Archaea, COG database 2024

Orthologous groups:
- RpoB: DNA-directed RNA polymerase, beta subunit/140 kD subunit (COG0085)
- RpoC: DNA-directed RNA polymerase, beta' subunit/160 kD subunit (COG0086)
- NusA: Transcription antitermination factor NusA, contains S1 and KH domains (COG0195)
- RpoA: DNA-directed RNA polymerase, alpha subunit/40 kD subunit (COG0202)
- TACO1: Transcriptional and/or translational regulatory protein YebC/TACO1 (COG0217)
- NusG: Transcription termination/antitermination protein NusG (COG0250)
- BolA: DNA-binding global transcriptional regulator BolA, affects cell shape, cell division and biofilm formation (COG0271)
- PhnO: N-acetyltransferase, GNAT superfamily (includes histone acetyltransferase HPA2) (COG0454)
- HepA: Superfamily II DNA or RNA helicase, SNF2 family (COG0553)
- VacB: Exoribonuclease R (COG0557)
- RpoD: DNA-directed RNA polymerase, sigma subunit (sigma70/sigma32) (COG0568)
- Rnc: dsRNA-specific ribonuclease (COG0571)
- LysR: DNA-binding transcriptional regulator, LysR family (COG0583)
- ArsR: DNA-binding transcriptional regulator, ArsR family (COG0640)
- YbaB: DNA-binding nucleoid-associated protein YbaB/EfbC (COG0718)
- NusB: Transcription antitermination protein NusB (COG0781)
- GreA: Transcription elongation factor, GreA/GreB family (COG0782)
- SoxR: DNA-binding transcriptional regulator, MerR family (COG0789)
- NikR: Metal-responsive transcriptional regulator, contains CopG/Arc/MetJ DNA-binding domain (COG0864)
- SSL2: Superfamily II DNA or RNA helicase (COG1061)
- RPB7: DNA-directed RNA polymerase, subunit E'/Rpb7 (COG1095)
- Rho: Transcription termination factor Rho (COG1158)
- ARO8: DNA-binding transcriptional regulator, MocR family, contains an aminotransferase domain (COG1167)
- FliA: DNA-directed RNA polymerase specialized sigma subunit (COG1191)
- PspF: Transcriptional regulators containing sigma54-interacting ATPase domain (COG1221)
- TIP49: DNA helicase TIP49, TBP-interacting protein (COG1224)
- CspC: Cold shock protein, CspA family (COG1278)
- EGD2: Transcription factor homologous to NACalpha-BTF3 (COG1308)
- AcrR: DNA-binding protein, AcrR family, includes nucleoid occlusion protein SlmA (COG1309)
- Predicted transcriptional regulator (COG1318)
- MntR: Mn-dependent transcriptional regulator MntR, DtxR family (COG1321)
- NrdR: Transcriptional regulator NrdR, contains Zn-ribbon and ATP-cone domains (COG1327)
- CdnL: RNA polymerase-interacting regulator, CarD/CdnL/TRCF family (COG1329)
- GlpR: DNA-binding transcriptional regulator of sugar metabolism, DeoR/GlpR family (COG1349)
- Transcriptional regulator (COG1356)
- YrhO: Sugar-specific transcriptional regulator TrmB (COG1378)
- ScpB: Chromosome segregation and condensation protein ScpB (COG1386)
- Predicted transcriptional regulator (COG1395)
- HipB: Transcriptional regulator, contains XRE-family HTH domain (COG1396)
- SUA7: Transcription initiation factor TFIIIB, Brf1 subunit/Transcription initiation factor TFIIB (COG1405)
- IclR: DNA-binding transcriptional regulator, IclR family (COG1414)
- HrcA: Transcriptional regulator of heat shock response (COG1420)
- ArgR: Arginine repressor (COG1438)
- RpoF: DNA-directed RNA polymerase, subunit F (COG1460)
- XRE: DNA-binding transcriptional regulator, XRE-family HTH domain (COG1476)
- WhiA: DNA-binding transcriptional regulator WhiA, involved in cell division (COG1481)
- MJ0558: Predicted transcriptional regulator MJ0558, contains a CRP-type HTH domain (COG1497)
- RpoN: DNA-directed RNA polymerase specialized sigma subunit, sigma54 homolog (COG1508)
- GbsR: DNA-binding transcriptional regulator GbsR, MarR family (COG1510)
- Lrp: DNA-binding transcriptional regulator, Lrp family (COG1522)
- RPB9: DNA-directed RNA polymerase, subunit M/Transcription elongation factor TFIIS (COG1594)
- RpoE: DNA-directed RNA polymerase specialized sigma subunit, sigma24 family (COG1595)
- PurR: DNA-binding transcriptional regulator, LacI/PurR family (COG1609)
- RPB10: DNA-directed RNA polymerase, subunit N (RpoN/RPB10) (COG1644)
- BirA: Biotin operon repressor (COG1654)
- TFA1: Transcription initiation factor IIE, alpha subunit (COG1675)
- AlgH: Putative transcriptional regulator, AlgH/UPF0301 family (COG1678)
- Repressor of nif and glnA expression (COG1693)
- PadR: DNA-binding transcriptional regulator, PadR family (COG1695)
- Predicted transcriptional regulator,contains XRE-type HTH domain (COG1709)
- YhcF: DNA-binding transcriptional regulator YhcF, GntR family (COG1725)
- HxlR: DNA-binding transcriptional regulator, HxlR family (COG1733)
- DksA: RNA polymerase-binding transcription factor DksA (COG1734)
- RpiR: DNA-binding transcriptional regulator, MurR/RpiR family, contains HTH and SIS domains (COG1737)
- RpoZ: DNA-directed RNA polymerase, subunit K/omega (COG1758)
- RPB11: DNA-directed RNA polymerase, subunit L/RPAC2 (COG1761)
- Predicted transcriptional regulator, ArsR family (COG1777)
- aCPSF1: Transcription-terminating endoRNase FttA, contains metallo-beta-lactamase and KH domains (COG1782)
- GntR: DNA-binding transcriptional regulator, GntR family (COG1802)
- NiaR: Transcriptional regulator of NAD metabolism, contains HTH and 3H domains (COG1827)
- MarR: DNA-binding transcriptional regulator, MarR family (COG1846)
- FrmR: DNA-binding transcriptional regulator, FrmR family (COG1937)
- GlpP: Glycerol-3-phosphate responsive antiterminator (mRNA-binding) (COG1954)
- LSM1: Small nuclear ribonucleoprotein (snRNP) homolog (COG1958)
- IscR: DNA-binding transcriptional regulator, IscR family (COG1959)
- LexA: SOS-response transcriptional repressor LexA (RecA-mediated autopeptidase) (COG1974)
- PspC: Phage shock protein PspC (stress-responsive transcriptional regulator) (COG1983)
- RPC10: DNA-directed RNA polymerase, subunit RPC12/RpoP, contains C4-type Zn-finger (COG1996)
- ModE: DNA-binding transcriptional regulator ModE (molybdenum-dependent) (COG2005)
- RPB5: DNA-directed RNA polymerase, subunit H, RpoH/RPB5 (COG2012)
- Spt4: RNA polymerase subunit RPABC4/transcription elongation factor Spt4 (COG2093)
- SPT15: TATA-box binding protein (TBP), component of TFIID and TFIIIB (COG2101)
- Tex: Transcriptional accessory protein Tex/SPT6 (COG2183)
- FadR: DNA-binding transcriptional regulator, FadR family (COG2186)
- MngR: DNA-binding transcriptional regulator, GntR family (COG2188)
- AraC: AraC-type DNA-binding domain and AraC-containing proteins (COG2207)
- CbpA: Curved DNA-binding protein CbpA, contains a DnaJ-like domain (COG2214)
- MmcQ: Predicted DNA-binding protein with double-wing structural motif, MmcQ/YjbR family (COG2315)
- Rex: NADH/NAD ratio-sensing transcriptional regulator Rex (COG2344)
- Predicted transcriptional regulator, ArsR family (COG2345)
- YobV: Predicted DNA-binding transcriptional regulator YobV, contains HTH and WYL domains (COG2378)
- DeoR: DNA-binding transcriptional regulator LsrR, DeoR family (COG2390)
- PucR: DNA-binding transcriptional regulator, PucR/PutR family (COG2508)
- AF0184: Predicted transcriptional regulator, contains HTH domain (COG2522)
- Predicted transcriptional regulator, contains C-terminal CBS domains (COG2524)
- BarS: Barstar, RNAse (barnase) inhibitor (COG2732)
- YlxM: Predicted DNA-binding protein YlxM, UPF0122 family (COG2739)
- FlgM: Negative regulator of flagellin synthesis (anti-sigma28 factor) (COG2747)
- CsgD: DNA-binding transcriptional regulator, CsgD family (COG2771)
- Predicted transcriptional regulator, contains HTH domain (COG2865)
- Fis: DNA-binding protein Fis (factor for inversion stimulation) (COG2901)
- MalT: ATP-, maltotriose- and DNA-dependent transcriptional regulator MalT (COG2909)
- YiaG: DNA-binding transcriptional regulator YiaG, XRE-type HTH domain (COG2944)
- YheO: Predicted transcriptional regulator YheO, contains PAS and DNA-binding HTH domains (COG2964)
- TrpR: Trp operon repressor (COG2973)
- MetJ: Transcriptional regulator MetJ (met regulon) (COG3060)
- TfoX: Transcriptional regulator of competence genes, TfoX/Sxy family (COG3070)
- YacL: YacL protein, interacts with RNA polymerase and NusG, UPF0231 family (COG3112)
- Rsd: Regulator of sigma D (COG3160)
- Fic family protein (COG3177)
- YbjK: DNA-binding transcriptional regulator YbjK (COG3226)
- LytT: DNA-binding response regulator, LytR/AlgR family (COG3279)
- TyrR: Transcriptional regulator TyrR of aromatic amino acids metabolism (COG3283)
- AcoR: Transcriptional regulator DhaR of acetoin/glycerol metabolism (COG3284)
- LytTR: Stand-alone LytTR domain, transcriptional regulator (COG3289)
- AlpA: DNA-binding transcriptional regulator AlpA (COG3311)
- PaaX: DNA-binding transcriptional regulator PaaX (phenylacetic acid degradation) (COG3327)
- RpoE: DNA-directed RNA polymerase, delta subunit (COG3343)
- AbfR1: Transcriptional regulator of archaellar biosynthesis and archaeal biofilm formation AfbR (COG3355)
- Predicted transcriptional regulator, contains HTH and Zn-ribbon domains (COG3357)
- EarA: Transcriptional regulator of archaellum operon (COG3373)
- Predicted transcriptional regulator (COG3388)
- Predicted transcriptional regulator, contains two HTH domains (COG3398)
- SfsB: Predicted transcriptional regulator, lambda repressor-like DNA-binding domain (COG3423)
- FhlA: FhlA-type transcriptional regulator, contains GAF, AAA-type ATPase, and DNA-binding Fis domains (COG3604)
- ParD: Transcriptional regulator, contains Arc/MetJ-type RHH (ribbon-helix-helix) DNA-binding domain (COG3609)
- AF2118: Predicted transcriptional regulator, contains an XRE-type HTH domain (archaeal members contain CBS pair) (COG3620)
- DnrI: DNA-binding transcriptional regulator DnrI/AfsR/EmbR, SARP family, contains BTAD domain (COG3629)
- YozG: DNA-binding transcriptional regulator, XRE family (COG3655)
- CopY: Transcriptional regulator, CopY/TcrY family (COG3682)
- Atl1: Alkylated DNA nucleotide flippase Atl1, participates in nucleotide excision repair, Ada-like DNA-binding domain (COG3695)
- YdeE: Predicted transcriptional regulator YdeE, contains AraC-type DNA-binding domain (COG3708)
- CadC1: DNA-binding winged helix-turn-helix (wHTH) domain (COG3710)
- BglG: Transcriptional antiterminator (COG3711)
- MtlR: DNA-binding transcriptional regulator, MltR family (COG3722)
- YjbR: Predicted DNA-binding protein, MmcQ/YjbR superfamily (COG3801)
- TrcR: Cell cycle regulator TrcR, DUF1013 family (COG3820)
- RocR: RocR-type transcriptional regulator, contains PAS, AAA-type ATPase, and DNA-binding Fis domains (COG3829)
- WGR: WGR domain, predicted DNA-binding domain in MolR (COG3831)
- CdaR: Sugar diacid utilization regulator CdaR (COG3835)
- Predicted DNA-binding transcriptional regulator with XRE-family HTH domain, DUF2089 family (COG3877)
- Predicted transcriptional regulator (COG3888)
- NosR: Transcriptional regulator NosR of nitric oxide reductase (COG3901)
- PutA1: Predicted transcriptional regulator, contains ribbon-helix-helix (RHH_1) domain (COG3905)
- LevR: Transcriptional regulator of LevR family, contains sigma54-interacting AAA domain, PTS regulation domain (PRD), and EIIA-type domain (COG3933)
- Predicted metal-binding transcription factor, methanogenesis marker domain 9 (COG4008)
- YtoI: Predicted transcriptional regulator containing CBS domains (COG4109)
- Predicted transcriptional regulator, ArsR family (COG4189)
- Predicted transcriptional regulator, contains HTH domain (COG4190)
- YdaS: DNA-binding transcriptional regulator YdaS, prophage-encoded, Cro superfamily (COG4197)
- RpfE: Regulator of pathogenicity factor RpfE (COG4255)
- Predicted transciptional regulator, contains DUF2250 domain (COG4344)
- CtsR: Transcriptional regulator CtsR (COG4463)
- CodY: GTP-sensing pleiotropic transcriptional regulator CodY (COG4465)
- AgrB: Accessory gene regulator protein AgrB (COG4512)
- SgrR: DNA-binding transcriptional regulator SgrR of sgrS sRNA, contains a MarR-type HTH domain and a periplasmic-type solute-binding domain (COG4533)
- CitB: DNA-binding response regulator DpiB of citrate/malate metabolism (COG4565)
- Rof: Transcriptional antiterminator Rof (Rho-off) (COG4568)
- GutM: DNA-binding transcriptional regulator of glucitol operon (COG4578)
- RtcR: Sigma54-dependent transcription regulator containing an AAA-type ATPase domain and a DNA-binding domain (COG4650)
- Predicted transcriptional regulator (COG4738)
- ArnR: Transcriptional regulator of archaellar expression ArnR (COG4742)
- Rnb: Exoribonuclease II (COG4776)
- Predicted transcriptional regulator with an HTH domain (COG4800)
- MepB: DNA/RNA-binding protein MepB (COG4815)
- YlaN: Fur protein antagonist Fpa/YlaN, UPF0358/DUF1507 family (COG4838)
- Predicted DNA-binding transcriptional regulator, ArsR family (COG4860)
- MecA: Negative regulator MecA of genetic competence, sporulation and motility (COG4862)
- Metal-binding trascriptional regulator, contains Fe-S cluster and ArsR family DNA binding domain (COG4871)
- YdaT: DNA-binding prophage repressor, YdaT family (COG4876)
- Arc: Arc-like DNA-binding domain (COG4877)
- Elf1: Transcription elongation factor Elf1, contains Zn-ribbon domain (COG4888)
- ComK: Competence transcription factor ComK (COG4903)
- Predicted transcriptional regulator, contains an HTH and PUA-like domains (COG4933)
- Predicted RNA polymerase sigma factor, contains C-terminal TPR domain (COG4941)
- Predicted transcriptional regulator (COG4957)
- GlxA: Transcriptional regulator GlxA, contains an amidase domain and an AraC-type DNA-binding HTH domain (COG4977)
- RPO41: Mitochondrial DNA-directed RNA polymerase (COG5108)
- SPT5: Transcription elongation factor SPT5 (COG5164)
- FCP1: TFIIF-interacting CTD phosphatase, includes NLI-interacting factor (COG5190)
- Predicted DNA binding protein, CopG/RHH family (COG5304)
- GcrA: Transcription factor GcrA interacting with sigma70 (COG5352)
- RovC: Hexameric transcriptional regulator RovC, contains DUF2285 domain (COG5419)
- VapB6: Transcription regulator of the Arc/MetJ class, contains  ribbon-helix-helix (RHH) domain (COG5450)
- RpoEps: DNA-dependent RNA polymerase auxiliary subunit epsilon (COG5503)
- Mor: Transcriptional regulator, middle operon regulator (Mor) family (COG5566)
- Predicted DNA-binding transcriptional regulator, contains HTH domain (COG5625)
- Predicted transcription regulator, contains HTH domain, MarR family (COG5631)
- RsiW: Transmembrane transcriptional regulator RsiW (anti-sigma-W factor) (COG5662)
- Not5: CCR4-NOT transcriptional regulation complex, NOT5 subunit (COG5665)
- RNA-binding protein Asl3888 (COG5794)
- TbsP: Regulator of haloarchaeal motility, adhesion and cell morphology (COG6084)
- GlnL: GlnL-type response regulators, contains REC and YcbB domains (COG6095)
- BetR: Betaproteobacterial response regulator, contains REC and BetR domain (COG6096)
- Rpo8: Archaeal DNA-directed RNA polymerase subunit 8, Rpo8/RpbG (COG6136)
- Rpo13: Archaeal DNA-directed RNA polymerase subunit 13, Rpo13/RpbQ (COG6137)
